Causal activity model. Organism: Homo sapiens.

1. G protein-coupled receptor activity, enabled by MRGPRD [PMID 39580805]
   input: GNAQ [PMID 39580805]
   occurs in: plasma membrane [PMID 15037633]
   part of: phospholipase C-activating G protein-coupled receptor signaling pathway [PMID 39580805]
   small-molecule activator (+): beta-alanine zwitterion
   directly positively regulates (+) step 2 (GNAQ G protein activity) [PMID 37591889]

2. G protein activity, enabled by GNAQ [PMID 37991948]
   occurs in: plasma membrane [PMID 19001095]
   part of: phospholipase C-activating G protein-coupled receptor signaling pathway [PMID 37991948]
   directly positively regulates (+) step 3 (PLCB3 phosphatidylinositol-4,5-bisphosphate phospholipase C activity) [PMID 37991948]

3. phosphatidylinositol-4,5-bisphosphate phospholipase C activity, enabled by PLCB3 [PMID 9188725]
   occurs in: cytoplasm [PMID 29122926]
   output: 1D-myo-inositol 1,4,5-trisphosphate(6-) [PMID 9188725]; 1,2-diacyl-sn-glycerol [PMID 9188725]
   part of: phospholipase C-activating G protein-coupled receptor signaling pathway [PMID 20966218]

Gene products: GNAQ, MRGPRD, PLCB3

Model: MRGPRD-mediated signaling via G-alpha-q (phospholipase c-activating, IP3, DAG) following activation by beta-alanine (Human).